ARTN
Organism: Homo sapiens
Identifier: Q5T4W7
Protein name: Artemin

Regulation collected from pathway and interaction resources:
1. GLI1 (Transcription activator GLI1) induces transcription of ARTN [TFactS; PMID 19095649]
2. hsa-miR-223-3p targets the mRNA of ARTN [miRTarBase; PMID 21453483]
3. hsa-miR-940 targets the mRNA of ARTN [miRTarBase; PMID 36862282]
4. Binding partners, no direction known: ARTN [DIP, HINT, HPRD; PMID 16765900, 16734417, 31535977, 9883723]

Intercellular roles and location: extracellular, ligand, secreted, transmembrane